20-hydroxyprostaglandin E2
Mus musculus, Comparative Toxicogenomics Database, MeSH C048824

Effects on cell and tissue processes:
- 20-hydroxyprostaglandin E2 results in increased vasodilation, in Basilar Artery (PMID 16782846)
